# Cefepime hydrochloride and enmetazobactam
KEGG drug D12818
Also called: Exblifep (TN)

[Properties]
- Component: Cefepime hydrochloride, Enmetazobactam

[Efficacy]
- Antibacterial

[Classification]
- Anatomical Therapeutic Chemical (ATC) classification > J ANTIINFECTIVES FOR SYSTEMIC USE > J01 ANTIBACTERIALS FOR SYSTEMIC USE > J01D OTHER BETA-LACTAM ANTIBACTERIALS > J01DE Fourth-generation cephalosporins > J01DE51 Cefepime and beta-lactamase inhibitor
- USP drug classification > Antibacterials > Beta-lactam, Cephalosporins > Cefepime/ Enmetazobactam
- Antimicrobials > Antibacterials > Cell wall biosynthesis inhibitor, beta-lactam > Fourth-generation cephalosporin
- New drug approvals in the USA [br08319.html] > New molecular entities and new therapeutic biological products
- New drug approvals in Europe [br08329.html] > European public assessment reports (EPAR) authorised medicine
- New drug approvals in the USA, Europe and Japan [br08328.html] > Approval dates by FDA, EMA and PMDA

[Comment]
- Treatment of complicated urinary tract infection
- ATC code: J01DE51

[Cross-references]
- PubChem: 497621231
